Reaction: NAD+ + (R)-3,3-Dimethylmalate <-> NADH + H+ + CO2 + alpha-Ketovaline (SABIO-RK)